Enzyme: fatty acid photodecarboxylase
EC 4.1.1.106
Class: Lyases > Carbon-carbon lyases > Carboxy-lyases
Systematic name: fatty acid carboxy-lyase (light-dependent, alkane-forming)
Also called: FAP (gene name)

Reaction
* a long-chain fatty acid + hnu = a long-chain alkane + CO2

Reactions in KEGG
* Long-chain fatty acid + hn <=> Long-chain alkane + CO2 (R11915)

Substrates
* long-chain fatty acid; hnu

Products
* long-chain alkane; CO2

Comment
* This algal enzyme, characterized from the green algae Chlorella variabilis and Chlamydomonas reinhardtii, is dependent on blue light, which photooxidizes its FAD cofactor. The enzyme acts on fatty acids in the range of C12 to C22, with a higher efficiency for C16 to C17 chains, and forms an alkane product that is one carbon shorter than the substrate. The enzyme can also act on unsaturated fatty acids, forming the respective alkenes, but does not generate a new double bond.

Orthologs
* fatty acid photodecarboxylase (FAP, K22464)

History
* EC 4.1.1.106 created 2017

References
* Sorigue D et al. An algal photoenzyme converts fatty acids to hydrocarbons. Science 357:903-907 (2017) PMID:28860382
